KBTBD7: pathway-derived functional interactions
Reactome functional interaction network. Organism: Homo sapiens.

KBTBD7 acts on [catalysis] NF1, RPS27A, SPRED1, UBA52, UBB, UBC.
KBTBD7 is acted on by [catalysis] COPS2, COPS3, COPS4, COPS5, COPS6, COPS7A, COPS7B, COPS8, GPS1.
KBTBD7 is functionally linked, without direction, to [same complex, shared input] CAND1, CCDC22, COMMD1, NEDD8, UBE2M.
KBTBD7 is functionally linked, without direction, to [same complex] CUL3, RBX1.